Increased, packaged serotonin leads to Increased, synaptic release
Key event relationship 1526, AOP-Wiki
Upstream event: Increased, packaged serotonin
Downstream event: Increased, synaptic release

Part of:
- Serotonin transporter activation to seizure (AOP 223)
- Serotonin transporter activation to depression (AOP 224)
- Serotonin transporter activation to agitation (AOP 225)